Source: MiMeDB, the Microbial Metabolites Database

Reactions (main precursor => main product)
CL(12:0/12:0/18:0/24:1(11Z)) => 2-MLCL(12:0/0:0/18:0/24:1(11Z)); enzyme: Cardiolipin-specific deacylase 1, mitochondrial; found in 2 microbes, among them Saccharomyces cerevisiae, Schizosaccharomyces pombe; source RHEA
CL(12:0/12:0/18:0/24:1(9Z)) => 2-MLCL(12:0/0:0/18:0/24:1(9Z)); enzyme: Cardiolipin-specific deacylase 1, mitochondrial; found in 2 microbes, among them Saccharomyces cerevisiae, Schizosaccharomyces pombe; source RHEA
CL(12:0/12:0/18:0/26:0) => 2-MLCL(12:0/0:0/18:0/26:0); enzyme: Cardiolipin-specific deacylase 1, mitochondrial; found in 2 microbes, among them Saccharomyces cerevisiae, Schizosaccharomyces pombe; source RHEA
CL(12:0/12:0/18:0/26:1(11Z)) => 2-MLCL(12:0/0:0/18:0/26:1(11Z)); enzyme: Cardiolipin-specific deacylase 1, mitochondrial; found in 2 microbes, among them Saccharomyces cerevisiae, Schizosaccharomyces pombe; source RHEA
CL(12:0/12:0/18:0/28:0) => 2-MLCL(12:0/0:0/18:0/28:0); enzyme: Cardiolipin-specific deacylase 1, mitochondrial; found in 2 microbes, among them Saccharomyces cerevisiae, Schizosaccharomyces pombe; source RHEA
CL(12:0/12:0/18:0/28:1(11Z)) => 2-MLCL(12:0/0:0/18:0/28:1(11Z)); enzyme: Cardiolipin-specific deacylase 1, mitochondrial; found in 2 microbes, among them Saccharomyces cerevisiae, Schizosaccharomyces pombe; source RHEA
CL(12:0/12:0/18:0/30:0) => 2-MLCL(12:0/0:0/18:0/30:0); enzyme: Cardiolipin-specific deacylase 1, mitochondrial; found in 2 microbes, among them Saccharomyces cerevisiae, Schizosaccharomyces pombe; source RHEA
CL(12:0/12:0/18:1(11Z)/20:0) => 2-MLCL(12:0/0:0/18:1(11Z)/20:0); enzyme: Cardiolipin-specific deacylase 1, mitochondrial; found in 2 microbes, among them Saccharomyces cerevisiae, Schizosaccharomyces pombe; source RHEA
CL(12:0/12:0/18:1(11Z)/20:1(11Z)) => 2-MLCL(12:0/0:0/18:1(11Z)/20:1(11Z)); enzyme: Cardiolipin-specific deacylase 1, mitochondrial; found in 2 microbes, among them Saccharomyces cerevisiae, Schizosaccharomyces pombe; source RHEA
CL(12:0/12:0/18:1(11Z)/20:1(13Z)) => 2-MLCL(12:0/0:0/18:1(11Z)/20:1(13Z)); enzyme: Cardiolipin-specific deacylase 1, mitochondrial; found in 2 microbes, among them Saccharomyces cerevisiae, Schizosaccharomyces pombe; source RHEA
CL(12:0/12:0/18:1(11Z)/22:0) => 2-MLCL(12:0/0:0/18:1(11Z)/22:0); enzyme: Cardiolipin-specific deacylase 1, mitochondrial; found in 2 microbes, among them Saccharomyces cerevisiae, Schizosaccharomyces pombe; source RHEA
CL(12:0/12:0/18:1(11Z)/22:1(11Z)) => 2-MLCL(12:0/0:0/18:1(11Z)/22:1(11Z)); enzyme: Cardiolipin-specific deacylase 1, mitochondrial; found in 2 microbes, among them Saccharomyces cerevisiae, Schizosaccharomyces pombe; source RHEA
CL(12:0/12:0/18:1(11Z)/22:1(9Z)) => 2-MLCL(12:0/0:0/18:1(11Z)/22:1(9Z)); enzyme: Cardiolipin-specific deacylase 1, mitochondrial; found in 2 microbes, among them Saccharomyces cerevisiae, Schizosaccharomyces pombe; source RHEA
CL(12:0/12:0/18:1(11Z)/24:0) => 2-MLCL(12:0/0:0/18:1(11Z)/24:0); enzyme: Cardiolipin-specific deacylase 1, mitochondrial; found in 2 microbes, among them Saccharomyces cerevisiae, Schizosaccharomyces pombe; source RHEA
CL(12:0/12:0/18:1(11Z)/24:1(11Z)) => 2-MLCL(12:0/0:0/18:1(11Z)/24:1(11Z)); enzyme: Cardiolipin-specific deacylase 1, mitochondrial; found in 2 microbes, among them Saccharomyces cerevisiae, Schizosaccharomyces pombe; source RHEA
CL(12:0/12:0/18:1(11Z)/24:1(9Z)) => 2-MLCL(12:0/0:0/18:1(11Z)/24:1(9Z)); enzyme: Cardiolipin-specific deacylase 1, mitochondrial; found in 2 microbes, among them Saccharomyces cerevisiae, Schizosaccharomyces pombe; source RHEA
CL(12:0/12:0/18:1(11Z)/26:0) => 2-MLCL(12:0/0:0/18:1(11Z)/26:0); enzyme: Cardiolipin-specific deacylase 1, mitochondrial; found in 2 microbes, among them Saccharomyces cerevisiae, Schizosaccharomyces pombe; source RHEA
CL(12:0/12:0/18:1(11Z)/26:1(11Z)) => 2-MLCL(12:0/0:0/18:1(11Z)/26:1(11Z)); enzyme: Cardiolipin-specific deacylase 1, mitochondrial; found in 2 microbes, among them Saccharomyces cerevisiae, Schizosaccharomyces pombe; source RHEA
CL(12:0/12:0/20:0/26:0) => 2-MLCL(12:0/0:0/20:0/26:0); enzyme: Cardiolipin-specific deacylase 1, mitochondrial; found in 2 microbes, among them Saccharomyces cerevisiae, Schizosaccharomyces pombe; source RHEA
CL(12:0/12:0/20:0/26:1(11Z)) => 2-MLCL(12:0/0:0/20:0/26:1(11Z)); enzyme: Cardiolipin-specific deacylase 1, mitochondrial; found in 2 microbes, among them Saccharomyces cerevisiae, Schizosaccharomyces pombe; source RHEA
CL(12:0/12:0/20:0/28:0) => 2-MLCL(12:0/0:0/20:0/28:0); enzyme: Cardiolipin-specific deacylase 1, mitochondrial; found in 2 microbes, among them Saccharomyces cerevisiae, Schizosaccharomyces pombe; source RHEA
CL(12:0/12:0/20:0/28:1(11Z)) => 2-MLCL(12:0/0:0/20:0/28:1(11Z)); enzyme: Cardiolipin-specific deacylase 1, mitochondrial; found in 2 microbes, among them Saccharomyces cerevisiae, Schizosaccharomyces pombe; source RHEA
CL(12:0/12:0/20:1(11Z)/22:0) => 2-MLCL(12:0/0:0/20:1(11Z)/22:0); enzyme: Cardiolipin-specific deacylase 1, mitochondrial; found in 2 microbes, among them Saccharomyces cerevisiae, Schizosaccharomyces pombe; source RHEA
CL(12:0/12:0/20:1(11Z)/22:1(11Z)) => 2-MLCL(12:0/0:0/20:1(11Z)/22:1(11Z)); enzyme: Cardiolipin-specific deacylase 1, mitochondrial; found in 2 microbes, among them Saccharomyces cerevisiae, Schizosaccharomyces pombe; source RHEA
CL(12:0/12:0/20:1(11Z)/22:1(9Z)) => 2-MLCL(12:0/0:0/20:1(11Z)/22:1(9Z)); enzyme: Cardiolipin-specific deacylase 1, mitochondrial; found in 2 microbes, among them Saccharomyces cerevisiae, Schizosaccharomyces pombe; source RHEA
CL(12:0/12:0/20:1(11Z)/24:0) => 2-MLCL(12:0/0:0/20:1(11Z)/24:0); enzyme: Cardiolipin-specific deacylase 1, mitochondrial; found in 2 microbes, among them Saccharomyces cerevisiae, Schizosaccharomyces pombe; source RHEA
CL(12:0/12:0/20:1(11Z)/24:1(11Z)) => 2-MLCL(12:0/0:0/20:1(11Z)/24:1(11Z)); enzyme: Cardiolipin-specific deacylase 1, mitochondrial; found in 2 microbes, among them Saccharomyces cerevisiae, Schizosaccharomyces pombe; source RHEA
CL(12:0/12:0/20:1(11Z)/24:1(9Z)) => 2-MLCL(12:0/0:0/20:1(11Z)/24:1(9Z)); enzyme: Cardiolipin-specific deacylase 1, mitochondrial; found in 2 microbes, among them Saccharomyces cerevisiae, Schizosaccharomyces pombe; source RHEA
CL(12:0/12:0/20:1(11Z)/26:0) => 2-MLCL(12:0/0:0/20:1(11Z)/26:0); enzyme: Cardiolipin-specific deacylase 1, mitochondrial; found in 2 microbes, among them Saccharomyces cerevisiae, Schizosaccharomyces pombe; source RHEA
CL(12:0/12:0/20:1(11Z)/26:1(11Z)) => 2-MLCL(12:0/0:0/20:1(11Z)/26:1(11Z)); enzyme: Cardiolipin-specific deacylase 1, mitochondrial; found in 2 microbes, among them Saccharomyces cerevisiae, Schizosaccharomyces pombe; source RHEA
CL(12:0/12:0/20:1(11Z)/28:0) => 2-MLCL(12:0/0:0/20:1(11Z)/28:0); enzyme: Cardiolipin-specific deacylase 1, mitochondrial; found in 2 microbes, among them Saccharomyces cerevisiae, Schizosaccharomyces pombe; source RHEA
CL(12:0/12:0/20:1(11Z)/28:1(11Z)) => 2-MLCL(12:0/0:0/20:1(11Z)/28:1(11Z)); enzyme: Cardiolipin-specific deacylase 1, mitochondrial; found in 2 microbes, among them Saccharomyces cerevisiae, Schizosaccharomyces pombe; source RHEA
CL(12:0/12:0/20:1(13Z)/22:0) => 2-MLCL(12:0/0:0/20:1(13Z)/22:0); enzyme: Cardiolipin-specific deacylase 1, mitochondrial; found in 2 microbes, among them Saccharomyces cerevisiae, Schizosaccharomyces pombe; source RHEA
CL(12:0/12:0/20:1(13Z)/22:1(11Z)) => 2-MLCL(12:0/0:0/20:1(13Z)/22:1(11Z)); enzyme: Cardiolipin-specific deacylase 1, mitochondrial; found in 2 microbes, among them Saccharomyces cerevisiae, Schizosaccharomyces pombe; source RHEA
CL(12:0/12:0/20:1(13Z)/22:1(9Z)) => 2-MLCL(12:0/0:0/20:1(13Z)/22:1(9Z)); enzyme: Cardiolipin-specific deacylase 1, mitochondrial; found in 2 microbes, among them Saccharomyces cerevisiae, Schizosaccharomyces pombe; source RHEA
CL(12:0/12:0/20:1(13Z)/24:0) => 2-MLCL(12:0/0:0/20:1(13Z)/24:0); enzyme: Cardiolipin-specific deacylase 1, mitochondrial; found in 2 microbes, among them Saccharomyces cerevisiae, Schizosaccharomyces pombe; source RHEA
CL(12:0/12:0/20:1(13Z)/24:1(11Z)) => 2-MLCL(12:0/0:0/20:1(13Z)/24:1(11Z)); enzyme: Cardiolipin-specific deacylase 1, mitochondrial; found in 2 microbes, among them Saccharomyces cerevisiae, Schizosaccharomyces pombe; source RHEA
CL(12:0/12:0/20:1(13Z)/24:1(9Z)) => 2-MLCL(12:0/0:0/20:1(13Z)/24:1(9Z)); enzyme: Cardiolipin-specific deacylase 1, mitochondrial; found in 2 microbes, among them Saccharomyces cerevisiae, Schizosaccharomyces pombe; source RHEA
CL(12:0/12:0/20:1(13Z)/26:0) => 2-MLCL(12:0/0:0/20:1(13Z)/26:0); enzyme: Cardiolipin-specific deacylase 1, mitochondrial; found in 2 microbes, among them Saccharomyces cerevisiae, Schizosaccharomyces pombe; source RHEA
CL(12:0/12:0/20:1(13Z)/26:1(11Z)) => 2-MLCL(12:0/0:0/20:1(13Z)/26:1(11Z)); enzyme: Cardiolipin-specific deacylase 1, mitochondrial; found in 2 microbes, among them Saccharomyces cerevisiae, Schizosaccharomyces pombe; source RHEA
CL(12:0/12:0/20:1(13Z)/28:0) => 2-MLCL(12:0/0:0/20:1(13Z)/28:0); enzyme: Cardiolipin-specific deacylase 1, mitochondrial; found in 2 microbes, among them Saccharomyces cerevisiae, Schizosaccharomyces pombe; source RHEA
CL(12:0/12:0/20:1(13Z)/28:1(11Z)) => 2-MLCL(12:0/0:0/20:1(13Z)/28:1(11Z)); enzyme: Cardiolipin-specific deacylase 1, mitochondrial; found in 2 microbes, among them Saccharomyces cerevisiae, Schizosaccharomyces pombe; source RHEA
CL(12:0/12:0/22:0/22:1(11Z)) => 2-MLCL(12:0/0:0/22:0/22:1(11Z)); enzyme: Cardiolipin-specific deacylase 1, mitochondrial; found in 2 microbes, among them Saccharomyces cerevisiae, Schizosaccharomyces pombe; source RHEA
CL(12:0/12:0/22:0/22:1(9Z)) => 2-MLCL(12:0/0:0/22:0/22:1(9Z)); enzyme: Cardiolipin-specific deacylase 1, mitochondrial; found in 2 microbes, among them Saccharomyces cerevisiae, Schizosaccharomyces pombe; source RHEA
CL(12:0/12:0/22:0/24:0) => 2-MLCL(12:0/0:0/22:0/24:0); enzyme: Cardiolipin-specific deacylase 1, mitochondrial; found in 2 microbes, among them Saccharomyces cerevisiae, Schizosaccharomyces pombe; source RHEA
CL(12:0/12:0/22:0/24:1(11Z)) => 2-MLCL(12:0/0:0/22:0/24:1(11Z)); enzyme: Cardiolipin-specific deacylase 1, mitochondrial; found in 2 microbes, among them Saccharomyces cerevisiae, Schizosaccharomyces pombe; source RHEA
CL(12:0/12:0/22:0/24:1(9Z)) => 2-MLCL(12:0/0:0/22:0/24:1(9Z)); enzyme: Cardiolipin-specific deacylase 1, mitochondrial; found in 2 microbes, among them Saccharomyces cerevisiae, Schizosaccharomyces pombe; source RHEA
CL(12:0/12:0/22:0/26:0) => 2-MLCL(12:0/0:0/22:0/26:0); enzyme: Cardiolipin-specific deacylase 1, mitochondrial; found in 2 microbes, among them Saccharomyces cerevisiae, Schizosaccharomyces pombe; source RHEA
CL(12:0/12:0/22:0/26:1(11Z)) => 2-MLCL(12:0/0:0/22:0/26:1(11Z)); enzyme: Cardiolipin-specific deacylase 1, mitochondrial; found in 2 microbes, among them Saccharomyces cerevisiae, Schizosaccharomyces pombe; source RHEA
CL(12:0/12:0/22:1(11Z)/24:0) => 2-MLCL(12:0/0:0/22:1(11Z)/24:0); enzyme: Cardiolipin-specific deacylase 1, mitochondrial; found in 2 microbes, among them Saccharomyces cerevisiae, Schizosaccharomyces pombe; source RHEA
CL(12:0/12:0/22:1(11Z)/24:1(11Z)) => 2-MLCL(12:0/0:0/22:1(11Z)/24:1(11Z)); enzyme: Cardiolipin-specific deacylase 1, mitochondrial; found in 2 microbes, among them Saccharomyces cerevisiae, Schizosaccharomyces pombe; source RHEA
CL(12:0/12:0/22:1(11Z)/24:1(9Z)) => 2-MLCL(12:0/0:0/22:1(11Z)/24:1(9Z)); enzyme: Cardiolipin-specific deacylase 1, mitochondrial; found in 2 microbes, among them Saccharomyces cerevisiae, Schizosaccharomyces pombe; source RHEA
CL(12:0/12:0/22:1(11Z)/26:0) => 2-MLCL(12:0/0:0/22:1(11Z)/26:0); enzyme: Cardiolipin-specific deacylase 1, mitochondrial; found in 2 microbes, among them Saccharomyces cerevisiae, Schizosaccharomyces pombe; source RHEA
CL(12:0/12:0/22:1(11Z)/26:1(11Z)) => 2-MLCL(12:0/0:0/22:1(11Z)/26:1(11Z)); enzyme: Cardiolipin-specific deacylase 1, mitochondrial; found in 2 microbes, among them Saccharomyces cerevisiae, Schizosaccharomyces pombe; source RHEA
CL(12:0/12:0/22:1(9Z)/24:0) => 2-MLCL(12:0/0:0/22:1(9Z)/24:0); enzyme: Cardiolipin-specific deacylase 1, mitochondrial; found in 2 microbes, among them Saccharomyces cerevisiae, Schizosaccharomyces pombe; source RHEA
CL(12:0/12:0/22:1(9Z)/24:1(11Z)) => 2-MLCL(12:0/0:0/22:1(9Z)/24:1(11Z)); enzyme: Cardiolipin-specific deacylase 1, mitochondrial; found in 2 microbes, among them Saccharomyces cerevisiae, Schizosaccharomyces pombe; source RHEA
CL(12:0/12:0/22:1(9Z)/24:1(9Z)) => 2-MLCL(12:0/0:0/22:1(9Z)/24:1(9Z)); enzyme: Cardiolipin-specific deacylase 1, mitochondrial; found in 2 microbes, among them Saccharomyces cerevisiae, Schizosaccharomyces pombe; source RHEA
CL(12:0/12:0/22:1(9Z)/26:0) => 2-MLCL(12:0/0:0/22:1(9Z)/26:0); enzyme: Cardiolipin-specific deacylase 1, mitochondrial; found in 2 microbes, among them Saccharomyces cerevisiae, Schizosaccharomyces pombe; source RHEA
CL(12:0/12:0/22:1(9Z)/26:1(11Z)) => 2-MLCL(12:0/0:0/22:1(9Z)/26:1(11Z)); enzyme: Cardiolipin-specific deacylase 1, mitochondrial; found in 2 microbes, among them Saccharomyces cerevisiae, Schizosaccharomyces pombe; source RHEA
CL(12:0/12:0/23:1(11Z)/25:0) => 2-MLCL(12:0/0:0/23:1(11Z)/25:0); enzyme: Cardiolipin-specific deacylase 1, mitochondrial; found in 2 microbes, among them Saccharomyces cerevisiae, Schizosaccharomyces pombe; source RHEA
CL(12:0/12:0/23:1(11Z)/25:1(11Z)) => 2-MLCL(12:0/0:0/23:1(11Z)/25:1(11Z)); enzyme: Cardiolipin-specific deacylase 1, mitochondrial; found in 2 microbes, among them Saccharomyces cerevisiae, Schizosaccharomyces pombe; source RHEA
CL(12:0/12:0/23:1(11Z)/25:1(9Z)) => 2-MLCL(12:0/0:0/23:1(11Z)/25:1(9Z)); enzyme: Cardiolipin-specific deacylase 1, mitochondrial; found in 2 microbes, among them Saccharomyces cerevisiae, Schizosaccharomyces pombe; source RHEA
CL(12:0/14:0/14:1(11Z)/26:0) => 2-MLCL(12:0/0:0/14:1(11Z)/26:0); enzyme: Cardiolipin-specific deacylase 1, mitochondrial; found in 2 microbes, among them Saccharomyces cerevisiae, Schizosaccharomyces pombe; source RHEA
CL(12:0/14:0/14:1(11Z)/26:1(11Z)) => 2-MLCL(12:0/0:0/14:1(11Z)/26:1(11Z)); enzyme: Cardiolipin-specific deacylase 1, mitochondrial; found in 2 microbes, among them Saccharomyces cerevisiae, Schizosaccharomyces pombe; source RHEA
CL(12:0/14:0/14:1(11Z)/28:0) => 2-MLCL(12:0/0:0/14:1(11Z)/28:0); enzyme: Cardiolipin-specific deacylase 1, mitochondrial; found in 2 microbes, among them Saccharomyces cerevisiae, Schizosaccharomyces pombe; source RHEA
CL(12:0/14:0/14:1(11Z)/28:1(11Z)) => 2-MLCL(12:0/0:0/14:1(11Z)/28:1(11Z)); enzyme: Cardiolipin-specific deacylase 1, mitochondrial; found in 2 microbes, among them Saccharomyces cerevisiae, Schizosaccharomyces pombe; source RHEA
CL(12:0/14:0/14:1(11Z)/30:0) => 2-MLCL(12:0/0:0/14:1(11Z)/30:0); enzyme: Cardiolipin-specific deacylase 1, mitochondrial; found in 2 microbes, among them Saccharomyces cerevisiae, Schizosaccharomyces pombe; source RHEA
CL(12:0/14:0/14:1(9Z)/20:0) => 2-MLCL(12:0/0:0/14:1(9Z)/20:0); enzyme: Cardiolipin-specific deacylase 1, mitochondrial; found in 2 microbes, among them Saccharomyces cerevisiae, Schizosaccharomyces pombe; source RHEA
CL(12:0/14:0/14:1(9Z)/20:1(11Z)) => 2-MLCL(12:0/0:0/14:1(9Z)/20:1(11Z)); enzyme: Cardiolipin-specific deacylase 1, mitochondrial; found in 2 microbes, among them Saccharomyces cerevisiae, Schizosaccharomyces pombe; source RHEA
CL(12:0/14:0/14:1(9Z)/20:1(13Z)) => 2-MLCL(12:0/0:0/14:1(9Z)/20:1(13Z)); enzyme: Cardiolipin-specific deacylase 1, mitochondrial; found in 2 microbes, among them Saccharomyces cerevisiae, Schizosaccharomyces pombe; source RHEA
CL(12:0/14:0/14:1(9Z)/22:0) => 2-MLCL(12:0/0:0/14:1(9Z)/22:0); enzyme: Cardiolipin-specific deacylase 1, mitochondrial; found in 2 microbes, among them Saccharomyces cerevisiae, Schizosaccharomyces pombe; source RHEA
CL(12:0/14:0/14:1(9Z)/22:1(11Z)) => 2-MLCL(12:0/0:0/14:1(9Z)/22:1(11Z)); enzyme: Cardiolipin-specific deacylase 1, mitochondrial; found in 2 microbes, among them Saccharomyces cerevisiae, Schizosaccharomyces pombe; source RHEA
CL(12:0/14:0/14:1(9Z)/22:1(9Z)) => 2-MLCL(12:0/0:0/14:1(9Z)/22:1(9Z)); enzyme: Cardiolipin-specific deacylase 1, mitochondrial; found in 2 microbes, among them Saccharomyces cerevisiae, Schizosaccharomyces pombe; source RHEA
CL(12:0/14:0/14:1(9Z)/24:0) => 2-MLCL(12:0/0:0/14:1(9Z)/24:0); enzyme: Cardiolipin-specific deacylase 1, mitochondrial; found in 2 microbes, among them Saccharomyces cerevisiae, Schizosaccharomyces pombe; source RHEA
CL(12:0/14:0/14:1(9Z)/24:1(11Z)) => 2-MLCL(12:0/0:0/14:1(9Z)/24:1(11Z)); enzyme: Cardiolipin-specific deacylase 1, mitochondrial; found in 2 microbes, among them Saccharomyces cerevisiae, Schizosaccharomyces pombe; source RHEA
CL(12:0/14:0/14:1(9Z)/24:1(9Z)) => 2-MLCL(12:0/0:0/14:1(9Z)/24:1(9Z)); enzyme: Cardiolipin-specific deacylase 1, mitochondrial; found in 2 microbes, among them Saccharomyces cerevisiae, Schizosaccharomyces pombe; source RHEA
CL(12:0/14:0/14:1(9Z)/26:0) => 2-MLCL(12:0/0:0/14:1(9Z)/26:0); enzyme: Cardiolipin-specific deacylase 1, mitochondrial; found in 2 microbes, among them Saccharomyces cerevisiae, Schizosaccharomyces pombe; source RHEA
CL(12:0/14:0/14:1(9Z)/26:1(11Z)) => 2-MLCL(12:0/0:0/14:1(9Z)/26:1(11Z)); enzyme: Cardiolipin-specific deacylase 1, mitochondrial; found in 2 microbes, among them Saccharomyces cerevisiae, Schizosaccharomyces pombe; source RHEA
CL(12:0/14:0/14:1(9Z)/28:0) => 2-MLCL(12:0/0:0/14:1(9Z)/28:0); enzyme: Cardiolipin-specific deacylase 1, mitochondrial; found in 2 microbes, among them Saccharomyces cerevisiae, Schizosaccharomyces pombe; source RHEA
CL(12:0/14:0/14:1(9Z)/28:1(11Z)) => 2-MLCL(12:0/0:0/14:1(9Z)/28:1(11Z)); enzyme: Cardiolipin-specific deacylase 1, mitochondrial; found in 2 microbes, among them Saccharomyces cerevisiae, Schizosaccharomyces pombe; source RHEA

Reaction type: Deacylation